The Coupled Photoresponsive Ion Transport with Transition Metal Catalysis (CPIT-TMC) Family (TC 2.B.139)
============================================================

Transporter Classification Database family. Class 2: Electrochemical Potential-driven Transporters; subclass 2.B: Nonribosomally synthesized porters.

The Coupled Photoresponsive Ion Transport with Transition Metal Catalysis (CPIT-TMC) Family The development of potent antibacterial agents has become increasingly difficult as bacteria continue to evolve and develop resistance to antibiotics. Using artificial transmembrane ion transporters is a promising avenue to address this issue. Mondal et al. 2024 reported pyridyl-linked hetero hydrazones as highly efficient transmembrane HCl symporters. These compounds offer an appropriate HCl binding site through cooperative protonation, followed by recognition of chloride ions. HCl transport by these compounds inhibits the growth of different Gram-negative bacterial strains with high efficacy by affecting the cell envelope homeostasis. This specific class of compounds holds substantial promise in the ongoing pursuit of highly efficient antibacterial agents (Mondal et al. 2024).